PYGO2 (pygopus homolog 2 (Drosophila))
Signalling relations curated in SPIKE. Organism: Homo sapiens.

Interacts with: KMT2D [PMID 20937768]; CDC73 (Y2H) [PMID 17145710]; STAGA [PMID 20937768]; BCL9 [PMID 14612447]